Regulated entity: Lipid peroxidation
Type: phenotype
Organism: Homo sapiens
Identifier: SIGNOR-PH235

Curated causal relations that act on it:
- ROS (stimulus) up-regulates Lipid peroxidation (phenotype).
  Evidence (PMID 37834426; Homo sapiens, pancreatic ductal adenocarcinoma cell): ROS are constantly produced in the tumor cell due to high cell metabolism, which is even higher when exposed to chemotherapy. Tumor cells have detoxifying mechanisms, such as Mn-SOD or the GSH-GPX system. However, when a threshold of ROS is exceeded in the tumor cell, the cell's antioxidant systems are overwhelmed, resulting in lipid peroxidation and, ultimately, ferroptosis. altering the cellular ROS balance by combining oxidizing agents or with inhibitors of the main cellular detoxifiers triggers ferroptosis in PDAC.